Cysteamine hydrochloride (JAN/USAN)
KEGG drug D03635
Also called: Mercaptamine hydrochloride; Cystaran (TN); Cystadrops (TN)

Properties:
- Formula: C2H7NS. HCl
- Exact mass: 113.0066
- Mol weight: 113.61

Efficacy:
- Anti-urolithic (cysteine calculi), Cystinosis treatment

Diseases:
- Cystinosis

Classification:
- Anatomical Therapeutic Chemical (ATC) classification > S SENSORY ORGANS > S01 OPHTHALMOLOGICALS > S01X OTHER OPHTHALMOLOGICALS > S01XA Other ophthalmologicals > S01XA21 Mercaptamine
- USP drug classification > Genetic, Enzyme, or Protein Disorder: Replacement, Modifiers, Treatment > Cysteamine
- Therapeutic category of drugs in Japan > 1  Agents affecting nervous system and sensory organs > 13  Agents affecting sensory organs > 131  Ophthalmic agents > 1319  Others
- New drug approvals in Japan [br08318.html] > Drugs with new active ingredients
- New drug approvals in the USA, Europe and Japan [br08328.html] > Approval dates by FDA, EMA and PMDA

Comment:
- Therapeutic category: 1319
- ATC code: S01XA21
- Chemical structure group: DG02658
- Product (DG02658): D03635<JP/US> D10468<JP/US>

Cross-references:
- CAS: 156-57-0
- PubChem: 17397739
- LigandBox: D03635
- NIKKAJI: J257.036J
